Curated chemical-gene interactions, Comparative Toxicogenomics Database
Organism: Homo sapiens

The compound results in decreased activity of protein:
- CYP1A1, CYP1A2, CYP3A4 (PMID 21053930)

The compound results in decreased expression of protein:
- BAX, NTRK2 (PMID 33749030)

The compound results in increased expression of protein:
- BCL2 (PMID 33749030)

The compound results in decreased cleavage of protein:
- CASP3 (PMID 33749030)

The compound results in increased degradation of protein:
- TP53 (PMID 14634213)

Interactions in context:
- the compound inhibits the reaction [bisphenol S results in increased expression of BAX protein] (PMID 33749030)
- the compound inhibits the reaction [bisphenol S results in decreased expression of BCL2 protein] (PMID 33749030)
- the compound inhibits the reaction [bisphenol S results in increased cleavage of CASP3 protein] (PMID 33749030)
- the compound inhibits the reaction [bisphenol S results in decreased phosphorylation of CREB1 protein] (PMID 33749030)
- the compound binds to and results in decreased activity of CYP1B1 protein (PMID 21053930)
- the compound inhibits the reaction [CYP2C9 protein results in increased hydroxylation of Flurbiprofen] (PMID 21053930)
- the compound inhibits the reaction [bisphenol S results in decreased expression of NTRK2 protein] (PMID 33749030)

Effects on cell and tissue processes:
- the compound inhibits the reaction [bisphenol S results in increased apoptotic process], in Neurons, Cell Line, Tumor (PMID 33749030)
- the compound inhibits the reaction [bisphenol S results in decreased cellular metabolic process], in Neurons, Cell Line, Tumor (PMID 33749030)
- the compound inhibits the reaction [ERCC6 protein affects the reaction [Tretinoin results in increased neuron differentiation]], in Neurons, Cell Line, Tumor (PMID 26972010)
- the compound inhibits the reaction [Hydrogen Peroxide results in increased positive regulation of apoptotic process], in Embryonic Stem Cells, Neurons (PMID 20133810)
- the compound inhibits the reaction [bisphenol S affects regulation of mitochondrial membrane potential], in Neurons, Cell Line, Tumor, Mitochondria (PMID 33749030)

Compound: 6,7-dihydroxyflavone (MeSH C485383)
